Folate biosynthesis in an organism that the file does not name
Subsystem of Published model iRS605_fixed, a genome-scale metabolic model of an organism that the file does not name. It holds 1 reaction.
The model file names no subsystems; reactions are grouped by the subsystem or pathway that their identifiers have in BiGG, VMH, KEGG or MetaCyc, so a group may be only a fragment of its pathway.

1. dihydroneopterin aldolase (DHNPA)
   2-Amino-4-hydroxy-6-(D-erythro-1,2,3-trihydroxypropyl)-7,8-dihydropteridine -> 2-Amino-4-hydroxy-6-hydroxymethyl-7,8-dihydropteridine + Glycolaldehyde  (cytosol)